Relations of Homo sapiens TRDV2 in Comparative Toxicogenomics Database, through Pathway Commons
Gene-to-gene relations here were derived automatically, often by joining two papers through a shared chemical. They need not mean that one gene acts on the other.

TRDV2 is affected by CGP 52608 [PMID 28238834].
TRDV2 is in a complex with RORA.